One subsystem of Ankrah2021 - Genome scale metabolic model of Drosophila gut microbe Acetobacter pomorum (BioModels MODEL2002040003), a genome-scale metabolic model of Acetobacter pomorum: 9 reactions and 10 genes.

reaction | equation | compartment | EC | gene rule | PMID
Aspartate kinase | L-Aspartate + ATP ⇌ 4-Phospho-L-aspartate + ADP | cytoplasm | 2.7.2.4 | ApDm4_0692 or ApDm4_2650 | -
Aspartate-semialdehyde dehydrogenase | 4-Phospho-L-aspartate + H+ + Nicotinamide adenine dinucleotide phosphate - reduced ⇌ L-Aspartate 4-semialdehyde + Nicotinamide adenine dinucleotide phosphate + Phosphate | cytoplasm | 1.2.1.11 | ApDm4_1858 | -
Dihydrodipicolinate synthase | L-Aspartate 4-semialdehyde + Pyruvate → 2,3-Dihydrodipicolinate + 2 H2O + H+ | cytoplasm | 4.2.1.52 | ApDm4_0630 | -
Dihydrodipicolinate reductase (NADPH) | 2,3-Dihydrodipicolinate + H+ + Nicotinamide adenine dinucleotide phosphate - reduced → Nicotinamide adenine dinucleotide phosphate + 2,3,4,5-Tetrahydrodipicolinate | cytoplasm | 1.17.1.8 | ApDm4_0441 | -
Tetrahydrodipicolinate succinylase | H2O + Succinyl-CoA + 2,3,4,5-Tetrahydrodipicolinate → Coenzyme A + N-Succinyl-2-L-amino-6-oxoheptanedioate | cytoplasm | 2.3.1.117 | ApDm4_2649 | -
Succinyldiaminopimelate transaminase | L-Glutamate + N-Succinyl-2-L-amino-6-oxoheptanedioate ⇌ 2-Oxoglutarate + N-Succinyl-LL-2,6-diaminoheptanedioate | cytoplasm | 2.6.1.17 | ApDm4_2586 | -
Succinyl-diaminopimelate desuccinylase | H2O + N-Succinyl-LL-2,6-diaminoheptanedioate → LL-2,6-Diaminoheptanedioate + Succinate | cytoplasm | 3.5.1.18 | ApDm4_2648 | -
Diaminopimelate epimerase | LL-2,6-Diaminoheptanedioate ⇌ meso-2,6-Diaminoheptanedioate | cytoplasm | 5.1.1.7 | ApDm4_1338 | -
Diaminopimelate decarboxylase | meso-2,6-Diaminoheptanedioate + H+ → CO2 + L-Lysine | cytoplasm | 4.1.1.20 | ApDm4_0979 | -

Genes: ApDm4_0692, ApDm4_2650, ApDm4_1858, ApDm4_0630, ApDm4_0441, ApDm4_2649, ApDm4_2586, ApDm4_2648, ApDm4_1338, ApDm4_0979

Subsystem: Lysine biosynthesis